Venkatraman2011 - PLS-UPA behaviour in the presence of substrate competition_1_1_1_1 (BioModels BIOMD0000000630)

Organism: cellular organisms
Publication: PMID 22004735
Annotated as: GO:0031639, GO:0007596

Venkatraman2011 - PLS-UPA behaviour in the presence of substrate competition
The posibility of ultrasensitivity and bistable activation of PLS (Plasmin) and UPA (Urokinase-type plasminogen activator) in the presence of substrate competition is explained here using a mathematical model.
This model is described in the article:
Steady states and dynamics of urokinase-mediated plasmin activation in silico and in vitro.
Venkatraman L, Li H, Dewey CF Jr, White JK, Bhowmick SS, Yu H, Tucker-Kellogg L.
Biophys. J. 2011 Oct; 101(8): 1825-1834
Abstract:
Plasmin (PLS) and urokinase-type plasminogen activator (UPA) are ubiquitous proteases that regulate the extracellular environment. Although they are secreted in inactive forms, they can activate each other through proteolytic cleavage. This mutual interplay creates the potential for complex dynamics, which we investigated using mathematical modeling and in vitro experiments. We constructed ordinary differential equations to model the conversion of precursor plasminogen into active PLS, and precursor urokinase (scUPA) into active urokinase (tcUPA). Although neither PLS nor UPA exhibits allosteric cooperativity, modeling showed that cooperativity occurred at the system level because of substrate competition. Computational simulations and bifurcation analysis predicted that the system would be bistable over a range of parameters for cooperativity and positive feedback. Cell-free experiments with recombinant proteins tested key predictions of the model. PLS activation in response to scUPA stimulus was found to be cooperative in vitro. Finally, bistability was demonstrated in vitro by the presence of two significantly different steady-state levels of PLS activation for the same levels of stimulus. We conclude that ultrasensitive, bistable activation of UPA-PLS is possible in the presence of substrate competition. An ultrasensitive threshold for activation of PLS and UPA would have ramifications for normal and disease processes, including angiogenesis, metastasis, wound healing, and fibrosis.
The cooperativity parameter "ci" was missing in the original model. The parameter "ci" has been added to the added.

Compartments: extra cellular matrix (size 1) GO:0005576

Species
- plasminogen: symbol species_1; initial 0.01; UniProt P00747 PLG
- plasmin: symbol species_2; initial 0; UniProt P00747 PLG
- single intact chain urokinase-type plasminogen activator: symbol species_3; initial 0.002; UniProt P00749 PLAU
- two-chain urokinase-type plasminogen activator: symbol species_4; initial 0; UniProt P00749 PLAU
- x: symbol species_5; initial 0; fixed; PubChem 10370340
- x-plasmin: symbol species_6; initial 0; fixed; UniProt P00747 PLG; PubChem 10370340

Reactions
1. cleavage of plasminogen (cleavage): single intact chain urokinase-type plasminogen activator + plasminogen => plasmin + single intact chain urokinase-type plasminogen activator
   modifiers: single intact chain urokinase-type plasminogen activator, plasminogen
   rate = compartment_1 * k1 * species_3 * species_1
   with k1 = 0.035
   GO:0031639, PMID 3667621
2. activation of urokinase-type plasminogen activator (cleavage): plasmin + single intact chain urokinase-type plasminogen activator => two-chain urokinase-type plasminogen activator + plasmin
   modifiers: plasmin, single intact chain urokinase-type plasminogen activator
   rate = compartment_1 * Function_for_reaction_2_0(parameter_13, parameter_8, species_2, species_3)
   with parameter_8 = 40
   PMID 3667621
3. activation of plasmin (cleavage): two-chain urokinase-type plasminogen activator + plasminogen => plasmin + two-chain urokinase-type plasminogen activator
   modifiers: two-chain urokinase-type plasminogen activator, plasminogen
   rate = compartment_1 * k1 * species_4 * species_1
   with k1 = 0.9
   PMID 3667621
4. degradation of single intact chain urokinase-type plasminogen activator (degradation): single intact chain urokinase-type plasminogen activator => (nothing)
   modifier: single intact chain urokinase-type plasminogen activator
   rate = compartment_1 * parameter_1 * species_3
   PMID 15208304, PMID 16339882
5. degradation of plasminogen (degradation): plasminogen => (nothing)
   modifier: plasminogen
   rate = compartment_1 * parameter_2 * species_1
   PMID 1906642, PMID 6193754
6. degradation of plasmin (degradation): plasmin => (nothing)
   modifier: plasmin
   rate = compartment_1 * parameter_1 * species_2
   PMID 15208304, PMID 16339882
7. degradation of two-chain urokinase type plasminogen activator (degradation): two-chain urokinase-type plasminogen activator => (nothing)
   modifier: two-chain urokinase-type plasminogen activator
   rate = compartment_1 * parameter_1 * species_4
   PMID 15208304, PMID 16339882
8. reversible plasmin bonding x (protein complex formation): plasmin + x <=> x-plasmin
   modifiers: plasmin, x, x-plasmin
   rate = compartment_1 * (k1 * species_2 * species_5 - k2 * species_6)
   with k1 = 0, k2 = 0.016
   PMID 16690877
9. catalytic reaction of x-plasmin (dissociation): x-plasmin => plasmin
   modifier: x-plasmin
   rate = compartment_1 * k1 * species_6
   with k1 = 0.02
10. degradation of x (degradation): x => (nothing)
   modifier: x
   rate = compartment_1 * parameter_2 * species_5
   PMID 1906642, PMID 6193754
11. degradation of x-plasmin (degradation): x-plasmin => (nothing)
   modifier: x-plasmin
   rate = compartment_1 * parameter_2 * species_6
   PMID 6193754, PMID 1906642
12. synthesis of single intact chain urokinase-type plasminogen activator (production): (nothing) => single intact chain urokinase-type plasminogen activator
   rate = compartment_1 * Constant_flux__irreversible_0(v)
   with v = 0.0032
   PMID 16339882
13. synthesis of plasminogen (production): (nothing) => plasminogen
   rate = compartment_1 * Constant_flux__irreversible_0(v)
   with v = 0.01
   PMID 16339882
14. synthesis of x (production): (nothing) => x
   rate = compartment_1 * Constant_flux__irreversible_0(v)
   with v = 0.01

Functions
- Constant_flux__irreversible_0(v) = v
- Function_for_reaction_2_0(parameter_13, parameter_8, species_2, species_3) = parameter_8 * species_2^parameter_13 * species_3

Parameters
parameter_1 (degradation constant 1) = 0.084; parameter_2 (degradation constant 2) = 0.032; parameter_13 (hill cooperativity) = 2